SPG3 (SGD:S000002912)
Organism: Saccharomyces cerevisiae S288C
Type: Gene Ontology causal activity model

Annotated activities:
- SPG3 has no recorded biological process [GO_REF:0000015]
- SPG3 has no recorded molecular function [GO_REF:0000015]
Other statements:
- SPG3 (located in endoplasmic reticulum) [PMID 26928762]